A compound

## Properties
- Formula: NR3

This compound is Tertiary amine.
KEGG compound C02196

## Cross-references
- PubChem: 5264
- ChEBI: 32876
